Reaction: 2,6-Dimethoxyphenol + GcoA <-> Enzyme-ligand complex (SABIO-RK)

Amycolatopsis sp.: With reduced flavin or flavoprotein as one donor, and incorporation of one atom of oxygen (EC 1.14.14), gcoA (P0DPQ7). Source: A promiscuous cytochrome P450 aromatic O-demethylase for lignin bioconversion (PMID 29950589).
  - GcoA + 2,6-Dimethoxyphenol => Enzyme-ligand complex